MNXR120958: multiple inositol-polyphosphate phosphatase

Reaction: 1D-myo-inositol 2,3,4,5-tetrakisphosphate + phosphate = 1D-myo-inositol 1,2,3,4,5-pentakisphosphate + H2O
Mass and charge balanced.
EC numbers: 3.1.3.62 (multiple inositol-polyphosphate phosphatase)

The same reaction in each source database:
- MetaCyc RXN-17495: D-myo-inositol (1,2,3,4,5)-pentakisphosphate + H2O => D-myo-inositol (2,3,4,5) tetrakisphosphate + phosphate
- Rhea 68312: 1D-myo-inositol 1,2,3,4,5-pentakisphosphate + H2O = 1D-myo-inositol 2,3,4,5-tetrakisphosphate + phosphate
- ModelSEED rxn47699: H2O + Inositol 1,2,3,5,6-pentakisphosphate = Phosphate + 1D-myo-inositol (2,3,4,5) tetrakisphosphate
